Betaine Metabolism (SMP0000123, PW000012)

Organism: Homo sapiens
Category: Metabolite Pathway / Metabolic

Summary:
Betaine (or trimethylglycine) is similar to choline (trimethylaminoethanol) but differs in choline's terminal carboxylic acid group trimethylglycine is reduced to a hydroxyl group. Betaine is obtained from diet as betaine or compounds containing choline in foods such as whole grains, beets and spinach. Betaine can also be synthesized from choline in the liver and kidney. First, choline is oxidized to betaine aldehyde by mitochondrial choline oxidase (choline dehydrogenase). Then, betaine aldehyde dehydrogenase oxidizes betaine aldehyde to betaine in the mitochondria or cytoplasm. In the liver, betaine functions as a methyl donor similar to choline, folic acid, S-adenosyl methionine and vitamin B12. Methyl donors are important for liver function, cellular replication and detoxification reactions. Betaine is also involved in the production of carnitine to protect from kidney damage and functions as an osmoprotectant in the inner medulla.

Proteins:
Methionine synthase (MTR, Q99707); S-adenosylmethionine synthase isoform type-2 (MAT2A, P31153); Alpha-aminoadipic semialdehyde dehydrogenase (ALDH7A1, P49419); Phosphatidylethanolamine N-methyltransferase (PEMT, Q9UBM1); Methionine adenosyltransferase 2 subunit beta (MAT2B, Q9NZL9); Adenosylhomocysteinase (AHCY, P23526); Choline dehydrogenase, mitochondrial (CHDH, Q8NE62); Betaine--homocysteine S-methyltransferase 1 (BHMT, Q93088)

Metabolites:
5-Methyltetrahydrofolic acid; Acceptor; Adenosine; Adenosine triphosphate; Choline; Dimethylglycine; Homocysteine; L-Methionine; NAD; NADH; Phosphate; Phosphatidyl-N-methylethanolamine; Phosphatidyl-ethanolamide; Pyrophosphate; Reduced acceptor; S-Adenosylhomocysteine; S-Adenosylmethionine; Tetrahydrofolic acid; Water; Betaine; Betaine aldehyde

Reactions and transport:
1. Transport: Choline [Extracellular Space] => Choline [Mitochondrion]
2. Choline + Acceptor => Reduced acceptor + Betaine aldehyde; enzyme: Choline dehydrogenase, mitochondrial (CHDH); EC 1.1.99.1; in Cytosol
3. NAD + Water + Betaine aldehyde => NADH + Betaine; enzyme: Alpha-aminoadipic semialdehyde dehydrogenase (ALDH7A1); in Mitochondrion
4. Transport: Betaine [Extracellular Space] => Betaine [Mitochondrion]
5. Phosphatidyl-ethanolamide + S-Adenosylmethionine => S-Adenosylhomocysteine + Phosphatidyl-N-methylethanolamine; enzyme: Phosphatidylethanolamine N-methyltransferase (PEMT); in Cytosol
6. S-Adenosylhomocysteine + Water => Adenosine + Homocysteine; enzyme: Adenosylhomocysteinase (AHCY); EC 3.3.1.1; in Cytosol
7. Homocysteine + Betaine => L-Methionine + Dimethylglycine; enzyme: Betaine--homocysteine S-methyltransferase 1 (BHMT); EC 2.1.1.5; in Cytoplasm
8. L-Methionine + Water + Adenosine triphosphate => S-Adenosylmethionine + Phosphate + Pyrophosphate; enzyme: S-adenosylmethionine synthase (MAT2B, MAT2A); EC 2.5.1.6; in Cytoplasm
9. Homocysteine + 5-Methyltetrahydrofolic acid => L-Methionine + Tetrahydrofolic acid; enzyme: Methionine synthase (MTR); EC 2.1.1.13; in Cytoplasm

Linked pathways:
One Carbon Pool by Folate via 5-Methyltetrahydrofolic acid, Tetrahydrofolic acid

References:
PMID 26850693, PMID 20207735, PMID 17068770, PMID 8088832, PMID 12818402, PMID 8798461, PMID 10075673, PMID 8968737, PMID 8968735, PMID 9013615, PMID 19177456, PMID 2596825, PMID 14702039